T-box(Leu) regulon
Clostridium kluyveri DSM 555, RegPrecise 3

Biological process: Amino acid metabolism
Effector: Leu-tRNA
Regulator family: RF00230
Regulog: T-box(Leu) - Clostridiaceae
Regulator type: RNA regulatory element
Size: 9 genes in 5 operons
Method: comparative genomics reconstruction; positions are relative to the first gene's start codon

Regulated operons:
Operon leuS
  Element: ACTTAGCTTTGAAGA... at -371 (score 118.8)
  leuS (CKL_3605): Leucyl-tRNA synthetase (EC 6.1.1.4)
Operon leuA1
  Element: TAAAGGATATGAAAA... at -332 (score 57.4)
  leuA1 (CKL_0047): 2-isopropylmalate synthase (EC 2.3.3.13)
Operon ilvC
  Element: TAAAAACTGAGACAG... at -253 (score 104.8)
  ilvC (CKL_1089): Ketol-acid reductoisomerase (EC 1.1.1.86)
Operon ilvB-ilvH
  Element: TATAAAAGCTATGAT... at -306 (score 103)
  ilvB (CKL_1618): Acetolactate synthase large subunit (EC 2.2.1.6)
  ilvH (CKL_1617): Acetolactate synthase small subunit (EC 2.2.1.6)
Operon leuA2-leuC-leuD-leuB
  Element: TGTAAAAACTATGAT... at -244 (score 112.6)
  leuA2 (CKL_2160): 2-isopropylmalate synthase (EC 2.3.3.13)
  leuC (CKL_2159): 3-isopropylmalate dehydratase large subunit (EC 4.2.1.33)
  leuD (CKL_2158): 3-isopropylmalate dehydratase small subunit (EC 4.2.1.33)
  leuB (CKL_2157): 3-isopropylmalate dehydrogenase (EC 1.1.1.85)
